Sodium channel subunit beta-3 (gene SCN3B, UniProt Q2KI11, BMDBP02284)

Organism: Bos taurus
Type: enzyme
General function: Involved in sodium channel activity
Specific function: Modulates channel gating kinetics. Causes unique persistent sodium currents. Inactivates the sodium channel opening more slowly than the subunit beta-1. Its association with NFASC may target the sodium channels to the nodes of Ranvier of developing axons and retain these channels at the nodes in mature myelinated axons (By similarity).

Associated metabolites:
Sodium